# Blood coagulation factor IX
KEGG drug group DG00171

Class:
  Blood modifier agent
  DG02016  Hemostatics
  DG02014  Blood coagulation accelerant
  DG02013  Blood coagulation factor

Members:
  D08797  Freeze-dried human blood-coagulation factor IX  <JP/US>
  D08794  Human blood-coagulation factor IX complex, dried  <JP>
  D05201  Nonacog alfa (USAN/INN); Nonacog alfa (genetical recombination) (JAN)  <JP>
  D10401  Trenonacog alfa (USAN/INN)
  D10538  Nonacog gamma (INN); Nonacog gamma (genetical recombination) (JAN)
  D10757  Nonacog beta pegol (INN); Nonacog beta pegol (genetical recombination) (JAN)  <JP>
  D10770  Albutrepenonacog alfa (INN); Albutrepenonacog alfa (genetical recombination) (JAN)  <JP>

Comment:
  ATC code: B02BD04
